MNXR118739: tRNA(Phe) 7-[(3-amino-3-carboxypropyl)-4-demethylwyosine(37)-N(4)]-methyltransferase

Reaction: 7-[(3S)-3-amino-3-carboxypropyl]-4-demethylwyosine37 in tRNAPhe + S-adenosyl-L-methionine = S-adenosyl-L-homocysteine + 7-[(3S)-(3-amino-3-carboxypropyl)]-wyosine37 in tRNAPhe + H(+)
Mass and charge balanced.
Compounds:
- 7-[(3S)-3-amino-3-carboxypropyl]-4-demethylwyosine37 in tRNAPhe (MNXM1100981; metacycM:yW-86), C17H20N6O13P2*2, charge -2, SMILES [*]OP(=O)([O-])OC[C@H]1O[C@@H](N2C=NC3=C2NC2=NC(C)=C(CC[C@H]([NH3+])C(=O)[O-])N2C3=O)[C@H](O)[C@@H]1OP(=O)([O-])O[*]
- S-adenosyl-L-methionine (MNXM1363767; chebi:59789), C15H23N6O5S, charge 1, SMILES C[S+](CC[C@H]([NH3+])C(=O)[O-])C[C@H]1O[C@@H](N2C=NC3=C2N=CN=C3N)[C@H](O)[C@@H]1O
- S-adenosyl-L-homocysteine (MNXM1102167; chebi:57856), C14H20N6O5S, charge 0, SMILES NC1=NC=NC2=C1N=CN2[C@@H]1O[C@H](CSCC[C@H]([NH3+])C(=O)[O-])[C@@H](O)[C@H]1O
- 7-[(3S)-(3-amino-3-carboxypropyl)]-wyosine37 in tRNAPhe (MNXM147390; metacycM:yW-72), C18H22N6O13P2*2, charge -2, SMILES [*]OP(=O)([O-])OC[C@H]1O[C@@H](N2C=NC3=C2N(C)C2=NC(C)=C(CC[C@H]([NH3+])C(=O)[O-])N2C3=O)[C@H](O)[C@@H]1OP(=O)([O-])O[*]
- H(+) (MNXM1; mnx:PROTON), H, charge 1, SMILES [H+]
EC numbers: 2.1.1.282 (tRNA(Phe) 7-[(3-amino-3-carboxypropyl)-4-demethylwyosine(37)-N(4)]-methyltransferase)

The same reaction in each source database:
- MetaCyc RXN-14519: S-adenosyl-L-methionine + 7-[(3S)-3-amino-3-carboxypropyl]-4-demethylwyosine37 in tRNAPhe => S-adenosyl-L-homocysteine + 7-[(3S)-(3-amino-3-carboxypropyl)]-wyosine37 in tRNAPhe + H+
- ModelSEED rxn46873: S-Adenosyl-L-methionine + yW-86 = S-Adenosyl-homocysteine + H+ + yW-72
